Left side:
- (2E,4Z)-2-hydroxyhexa-2,4-dienedioate [(2E,4Z)-2-hydroxymuconate(2−)]: CHEBI:64016; formula C6H4O5, charge -2; SMILES O=C([O-])/C=C\C=C(\O)C(=O)[O-]
Right side:
- (3Z)-2-oxohex-3-enedioate: CHEBI:64011; formula C6H4O5, charge -2; SMILES O=C([O-])C/C=C\C(=O)C(=O)[O-]
Reaction SMILES (left to right): O=C([O-])/C=C\C=C(\O)C(=O)[O-]>>O=C([O-])C/C=C\C(=O)C(=O)[O-]
Status: approved, chemically balanced.

Literature: PMID:19717587, PMID:1339435

These participants make up RHEA:32207: (2E,4Z)-2-hydroxyhexa-2,4-dienedioate = (3Z)-2-oxohex-3-enedioate
